Category: Class-III pyridoxal-phosphate-dependent aminotransferase
Organism: Homo sapiens
Source: UniProt family, family

Members (5):
1. ABAT, AGXT2, ETNPPL, OAT, PHYKPL